A human gene variant entry

[Variations]
* mutations; OmimVar: 605290

[Networks]
* Mitophagy (nt06536)

[Diseases]
* Mitochondrial DNA depletion syndrome (H00469)
* Optic atrophy (H01020)

This variant is OPA1 mutation.
KEGG variant 4976v1, Homo sapiens
Type: Loss of function
Gene: OPA1  OPA1 mitochondrial dynamin like GTPase

[References]
* Liao C et al. Dysregulated mitophagy and mitochondrial organization in optic atrophy due to OPA1 mutations. Neurology 88:131-142 (2017) doi:10.1212/WNL.0000000000003491
* Spiegel R et al. Fatal infantile mitochondrial encephalomyopathy, hypertrophic cardiomyopathy and optic atrophy associated with a homozygous OPA1 mutation. J Med Genet 53:127-31 (2016) doi:10.1136/jmedgenet-2015-103361
